# N-(4-Aminobutylpyrrolinium) ion + Oxygen + H2O <=> N-(4-Oxobutylpyrrolinium) ion + Ammonia + Hydrogen peroxide
KEGG reaction R13139

## Equation
N-(4-Aminobutylpyrrolinium) ion + Oxygen + H2O <=> N-(4-Oxobutylpyrrolinium) ion + Ammonia + Hydrogen peroxide

## Compounds
H2O (C00001, H2O)
Oxygen (C00007, O2)
Ammonia (C00014, NH3)
Hydrogen peroxide (C00027, H2O2)
N-(4-Aminobutylpyrrolinium) ion (C22646)
N-(4-Oxobutylpyrrolinium) ion (C22647, C8H14NO)

## Enzymes
homospermidine oxidase (EC 1.4.3.27)

## Comment
the second step of three-step reaction (see R13141, R13138+R13139+R13140)

## Cross-references
RHEA: 77930
